Regulon: ybhL regulon
Organism: Mesorhizobium loti MAFF303099
Source: RegPrecise 3
Regulator type: RNA regulatory element
Size: 1 genes in 1 operons
Method: comparative genomics reconstruction; positions are relative to the first gene's start codon
Regulator family: RF00520
Regulog: ybhL - Rhizobiales

Regulated operons:
- ybhL. Element: ACAGGCATGCTGGAG... at -84 (score 55.7). Genes: ybhL (mll4343): Integral membrane protein.
